AR and associated pathways and their potential inhibitors in triple-negative breast cancer (TNBC)
Divide and Conquer—Targeted Therapy for Triple-Negative Breast Cancer. Milica Nedeljković, et al. Int J Mol Sci. 2025 Feb;26(4). PMC11855393, F2

Overview of AR and associated pathways and their potential inhibitors in triple-negative breast cancer (TNBC). Inhibitors are shown in red. Androgens are synthesized from cholesterol by CYP17 lyase. CYP17-lyase inhibitors seviteronel and orteronel block the production of androgens from cholesterol. Upon entering the cell, androgens may be converted to DHT, a stronger AR agonist. Androgens activate AR, causing its release from HSP complex. AR subsequently dimerizes and translocates into the nucleus, where it modulates the transcription of target genes. Antiandrogens including bicalutamide, enzalutamide, darolutamide and proxalutamide, inhibit androgen binding to AR. The PI3K/AKT/mTOR and AR signaling pathways have significant crosstalk. Activation of AKT induces upregulation of AR through several mechanisms. Taselisib and alpelisib inhibit PI3K, therefore inhibiting AKT activation. AR also regulates the cell cycle. After the binding of a ligand, AR induces the translation and accumulation of D-type cyclins and their associated CDKs. Palbociclib, abemaciclib and ribociclib inhibit the CDK4/6. Abbreviations: triple-negative breast cancer (TNBC); androgen receptor (AR); androgen (A); dihydrotestosterone (DHT); heat shock protein (HSP); phosphoinositide 3-kinase (PI3K); mammalian target of rapamycin (mTOR); phosphatidylinositol-3,4,5-trisphosphate (PIP3); phosphatase and tensin homolog deleted on chromosome ten (PTEN)

Automatic matches of the figure's words to Homo sapiens gene names (unchecked): AR, MTOR, CDK4, CDK6, PTEN
